Curated chemical-gene interactions, Comparative Toxicogenomics Database
Organism: Rattus norvegicus

The compound affects the activity of protein:
- Cat (PMID 18380926)
- Hmgcr (PMID 15740881)

The compound results in increased activity of protein:
- Cat (PMID 17604372)

Interactions in context:
- the compound inhibits the reaction [Isoproterenol results in decreased activity of CAT protein] (PMID 15740881)
- the compound inhibits the reaction [Isoproterenol results in decreased activity of GSR protein] (PMID 15740881)
- the compound inhibits the reaction [Isoproterenol results in decreased activity of LCAT protein] (PMID 15740881)

Compound: Desmodium gangeticum extract (MeSH C521776)
